SAMP-activating enzyme
EC 2.7.7.100
Class: Transferases > Transferring phosphorus-containing groups > Nucleotidyltransferases
Systematic name: ATP:[SAMP]-Gly-Gly adenylyltransferase
Also called: UbaA (ambiguous); SAMP-activating enzyme E1 (ambiguous)

Reaction:
- ATP + [SAMP]-Gly-Gly = diphosphate + [SAMP]-Gly-Gly-AMP

Reactions in KEGG:
- ATP + [SAMP]-Gly-Gly <=> Diphosphate + [SAMP]-Gly-Gly-AMP (R12099)

Substrates:
- ATP; [SAMP]-Gly-Gly

Products:
- diphosphate; [SAMP]-Gly-Gly-AMP

Comment:
- Contains Zn2+. The enzyme catalyses the activation of SAMPs (Small Archaeal Modifier Proteins), which are ubiquitin-like proteins found only in the Archaea, by catalysing the ATP-dependent formation of a SAMP adenylate in which the C-terminal glycine of SAMP is bound to AMP via an acyl-phosphate linkage. The product of this activity can accept a sulfur atom to form a thiocarboxylate moiety that acts as a sulfur carrier involved in thiolation of tRNA and other metabolites such as molybdopterin. Alternatively, the enzyme can also catalyse the transfer of SAMP from its activated form to an internal cysteine residue, leading to a process termed SAMPylation (see EC 6.2.1.55, E1 SAMP-activating enzyme).

Orthologs:
- SAMP-activating enzyme (ubaA, K22837)

History:
- EC 2.7.7.100 created 2018

References:
- Miranda HV et al. E1- and ubiquitin-like proteins provide a direct link between protein conjugation and sulfur transfer in archaea. Proc Natl Acad Sci U S A 108:4417-22 (2011) PMID:21368171
- Maupin-Furlow JA. Ubiquitin-like proteins and their roles in archaea. Trends Microbiol 21:31-8 (2013) PMID:23140889
- Hepowit NL et al. Mechanistic insight into protein modification and sulfur mobilization activities  of noncanonical E1 and associated ubiquitin-like proteins of Archaea. FEBS J 283:3567-3586 (2016) PMID:27459543
